Organism: Homo sapiens
Source: DisGeNet, disease

Members (43):
- ABCC8, AIFM1, BACH2, C1QTNF6, CASP12, CAT, CCL20, CD69, CHRM2, CLEC16A, CP, CRP, CTSH, DDIT3, FGF21, FOXP3, GLIS3, HLA-DQA1, HLA-DQB1, HLA-DRB1, HNF1A, HP, HSD11B2, IFNG, IGF1, IL10, IL19, IL20, IL27, IL2RA, INS, ITPR3, KCNJ11, NOS1, NOS3, OAS1, PAX4, PRKCQ, PTPN22, SLC11A1, SLC29A3, STAT3, TNF

Category: Diabetes Mellitus, Insulin-Dependent